homoorientin
Homo sapiens, Comparative Toxicogenomics Database, MeSH C057912

Homoorientin results in decreased expression of protein:
- ABCC1, CDH2, CTNNB1, LEF1, MMP7, POU5F1, SNAI2, SOX2, TCF7, VIM (PMID 34019859)

Homoorientin results in decreased phosphorylation of protein:
- GSK3B, STAT3 (PMID 34019859)
- AKT1 (PMID 24374571)

Homoorientin results in increased expression of protein:
- CDH1 (PMID 34019859)

Homoorientin results in decreased expression of protein modified form:
- STAT3 (PMID 34019859)

Interactions in context:
- homoorientin promotes the reaction [Zinc Oxide analog results in decreased phosphorylation of AKT1 protein] (PMID 24374571)
- Zinc Oxide analog promotes the reaction [homoorientin results in decreased phosphorylation of AKT1 protein] (PMID 24374571)
- homoorientin promotes the reaction [Zinc Oxide analog results in decreased phosphorylation of MAPK1 protein] (PMID 24374571)
- Zinc Oxide analog promotes the reaction [homoorientin results in decreased phosphorylation of MAPK1 protein] (PMID 24374571)
- homoorientin promotes the reaction [Zinc Oxide analog results in decreased phosphorylation of MAPK3 protein] (PMID 24374571)
- Zinc Oxide analog promotes the reaction [homoorientin results in decreased phosphorylation of MAPK3 protein] (PMID 24374571)

Effects on cell and tissue processes:
- homoorientin promotes the reaction [Zinc Oxide analog results in increased apoptotic mitochondrial changes], in Hep G2 Cells (PMID 24374571)
- homoorientin results in increased apoptotic mitochondrial changes, in Hep G2 Cells (PMID 24374571)
- Zinc Oxide analog promotes the reaction [homoorientin results in increased apoptotic mitochondrial changes], in Hep G2 Cells (PMID 24374571)
- homoorientin results in decreased cell aggregation, in Mouth, Cell Line, Tumor, Spheroids, Cellular (PMID 34019859)
- homoorientin promotes the reaction [Zinc Oxide analog results in decreased cell population proliferation], in Hep G2 Cells (PMID 24374571)
- homoorientin results in decreased cell population proliferation, in Hep G2 Cells (PMID 24374571)
- Zinc Oxide analog promotes the reaction [homoorientin results in decreased cell population proliferation], in Hep G2 Cells (PMID 24374571)
- homoorientin promotes the reaction [Zinc Oxide analog results in increased hepatocyte apoptotic process], in Hep G2 Cells (PMID 24374571)
- homoorientin results in increased hepatocyte apoptotic process, in Hep G2 Cells (PMID 24374571)
- Zinc Oxide analog promotes the reaction [homoorientin results in increased hepatocyte apoptotic process], in Hep G2 Cells (PMID 24374571)
- homoorientin results in increased negative regulation of canonical Wnt signaling pathway, in Mouth, Cell Line, Tumor (PMID 34019859)
- homoorientin results in increased negative regulation of cell migration, in Mouth, Cell Line, Tumor (PMID 34019859)
- homoorientin results in increased negative regulation of cell population proliferation, in Mouth, Cell Line, Tumor (PMID 34019859)
- homoorientin results in increased negative regulation of epithelial to mesenchymal transition, in Mouth, Cell Line, Tumor (PMID 34019859)
- homoorientin results in increased negative regulation of protein localization to nucleus, in Mouth, Cell Line, Tumor (PMID 34019859)
- [homoorientin results in increased negative regulation of protein localization to nucleus] which affects the localization of CTNNB1 protein, in Mouth, Cell Line, Tumor (PMID 34019859)
- homoorientin results in increased negative regulation of tyrosine phosphorylation of STAT protein, in Mouth, Cell Line, Tumor (PMID 34019859)
- [homoorientin results in increased negative regulation of tyrosine phosphorylation of STAT protein] which results in decreased phosphorylation of STAT3 protein, in Mouth, Cell Line, Tumor (PMID 34019859)
- homoorientin promotes the reaction [Cisplatin results in increased positive regulation of cell death], in Mouth, Cell Line, Tumor (PMID 34019859)
